Caption: Hydrolysis of sphingomyelin on tumor cell plasma membranes, by platelet derived S-ASM, enhances tumor seeding in the lungs(A) Overview of the sphingomyelin hydrolytic pathway. (B) Platelet activation, in proximity to B16F10 cells, induces Asm secretion from platelets (1). The platelet-derived S-SMase acts on tumor cells to hydrolyze SM to Cer at the outer plasma membrane (2), resulting in integrin clustering and activation (3). Activated integrin signaling promotes tumor seeding in the lungs (4).
Paper: A new twist to the emerging functions of ceramides in cancer: novel role for platelet acid sphingomyelinase in cancer metastasis. Yusuf A Hannun, et al. EMBO Mol Med. 2015 Jun;7(6):692-694. PMC4459812, F1
Pathway figure: Hydrolysis of sphingomyelin on tumor cell plasma membranes, by platelet derived S-ASM, enhances tumor seeding in the lungs(A) Overview of the sphingomyelin hydrolytic pathway
